Dietary Fats (part 9 of 22)
Rattus norvegicus, Comparative Toxicogenomics Database, MeSH D004041

- Metformin inhibits the reaction [[Dietary Fats co-treated with Sucrose] results in decreased expression of and results in decreased activity of SIRT1 protein] (PMID 39746502)
- Metformin inhibits the reaction [[Dietary Fats co-treated with Sucrose] results in decreased expression of SIRT1 mRNA] (PMID 39986364)
- Metformin inhibits the reaction [[Dietary Fats co-treated with Sucrose] results in decreased expression of SIRT1 protein] (PMID 39986364)
- oligochitosan analog inhibits the reaction [Dietary Fats results in decreased expression of SIRT1 protein] (PMID 39577827)
- oxymatrine inhibits the reaction [[Dietary Fats co-treated with Sucrose] results in decreased expression of and results in decreased activity of SIRT1 protein] (PMID 39746502)
- Resveratrol inhibits the reaction [[Dietary Fats co-treated with Dietary Sucrose] results in decreased expression of SIRT1 mRNA] (PMID 22284404)
- Resveratrol inhibits the reaction [[Dietary Fats co-treated with Dietary Sucrose] results in decreased expression of SIRT1 protein] (PMID 22284404)
- Resveratrol inhibits the reaction [Dietary Fats results in decreased activity of SIRT1 protein] (PMID 21632075)
- Resveratrol inhibits the reaction [Dietary Fats results in decreased expression of SIRT1 mRNA] (PMID 25849131)
- Resveratrol inhibits the reaction [Dietary Fats results in decreased expression of SIRT1 protein] (PMID 25228148, 25686565, 25849131)
- Thioctic Acid inhibits the reaction [Dietary Fats results in decreased expression of SIRT1 mRNA] (PMID 22327056)
- 1,3,7,9-tetramethyluric acid inhibits the reaction [[Dietary Fats co-treated with Ethanol co-treated with Carbon Tetrachloride] results in decreased expression of SIRT3 protein] (PMID 35872049)
- 6-chloro-2,3,4,9-tetrahydro-1H-carbazole-1-carboxamide inhibits the reaction [Dietary Fats results in decreased expression of SIRT3 protein] (PMID 31981641)
- [Dietary Fats co-treated with Ethanol co-treated with Carbon Tetrachloride] results in decreased expression of SIRT3 protein (PMID 35872049)
- Resveratrol inhibits the reaction [Dietary Fats results in decreased expression of SIRT3 protein] (PMID 25686565)
- Thioctic Acid inhibits the reaction [Dietary Fats results in decreased expression of SIRT3 mRNA] (PMID 22327056)
- 6-chloro-2,3,4,9-tetrahydro-1H-carbazole-1-carboxamide inhibits the reaction [Dietary Fats results in decreased expression of SIRT4 protein] (PMID 31981641)
- [nuciferine co-treated with Dietary Fats] results in decreased expression of SLC10A1 mRNA (PMID 36106619)
- nuciferine inhibits the reaction [Dietary Fats results in increased expression of SLC10A2 mRNA] (PMID 36106619)
- nuciferine inhibits the reaction [Dietary Fats results in increased expression of SLC10A2 protein] (PMID 36106619)
- agomelatine inhibits the reaction [Dietary Fats results in decreased expression of SLC22A8 protein] (PMID 34081941)
- Vildagliptin inhibits the reaction [Dietary Fats results in decreased expression of SLC22A8 protein] (PMID 34081941)
- [Acetylcysteine co-treated with Dietary Fats] results in increased expression of SLC27A2 mRNA (PMID 21051528)
- [Ethanol co-treated with Dietary Fats] results in increased expression of SLC27A2 mRNA (PMID 21051528)
- [Dietary Fats co-treated with diethyl phthalate co-treated with Diethylhexyl Phthalate co-treated with Dibutyl Phthalate co-treated with diisononyl phthalate co-treated with diisobutyl phthalate co-treated with butylbenzyl phthalate] results in increased expression of SLC27A4 mRNA (PMID 30599393)
- [nuciferine co-treated with Dietary Fats] results in increased expression of SLC27A5 mRNA (PMID 36106619)
- bicalutamide promotes the reaction [[Streptozocin co-treated with Dietary Fats] results in decreased expression of SLC2A1 protein] (PMID 35151640)
- Chromium inhibits the reaction [Dietary Fats results in decreased expression of SLC2A1 protein] (PMID 21120707)
- [Streptozocin co-treated with Dietary Fats] results in decreased expression of SLC2A1 protein (PMID 35151640)
- allyl isothiocyanate inhibits the reaction [Dietary Fats results in decreased expression of SLC2A2 protein] (PMID 30927557)
- allyl isothiocyanate inhibits the reaction [Streptozocin promotes the reaction [Dietary Fats results in decreased expression of SLC2A2 protein]] (PMID 30927557)
- chromium histidinate inhibits the reaction [Dietary Fats results in decreased expression of SLC2A2 protein] (PMID 21539728)
- [Dietary Fats co-treated with Ethanol] results in increased expression of SLC2A2 mRNA (PMID 24275070)
- [Dietary Fats co-treated with Streptozocin] results in decreased expression of SLC2A2 mRNA (PMID 35702883)
- repaglinide analog affects the reaction [[Dietary Fats co-treated with Streptozocin] results in decreased expression of SLC2A2 mRNA] (PMID 35702883)
- repaglinide inhibits the reaction [[Dietary Fats co-treated with Streptozocin] results in decreased expression of SLC2A2 mRNA] (PMID 35702883)
- Streptozocin promotes the reaction [Dietary Fats results in decreased expression of SLC2A2 protein] (PMID 30927557)
- Chromium inhibits the reaction [Dietary Fats results in decreased expression of SLC2A3 protein] (PMID 21120707)
- Berberine inhibits the reaction [[Dietary Fats co-treated with Streptozocin] results in decreased expression of SLC2A4 protein] (PMID 19080170)
- Carnitine inhibits the reaction [[Dietary Fats co-treated with Fructose] results in decreased expression of SLC2A4 protein] (PMID 30256492)
- chebulagic acid inhibits the reaction [[Streptozocin co-treated with Dietary Fats] results in decreased expression of SLC2A4 protein] (PMID 34470562)
- cinnamaldehyde inhibits the reaction [[Dietary Fats co-treated with Streptozocin] results in decreased expression of SLC2A4 protein] (PMID 19080170)
- [Dietary Fats co-treated with Dietary Sucrose] results in decreased expression of SLC2A4 mRNA (PMID 29056104)
- [Dietary Fats co-treated with Fructose] results in decreased expression of SLC2A4 protein (PMID 30256492)
- [Dietary Fats co-treated with Streptozocin co-treated with Quercetin] affects the expression of SLC2A4 mRNA (PMID 21439094)
- [Dietary Fats co-treated with Streptozocin] results in decreased expression of SLC2A4 mRNA (PMID 29614383)
- [Dietary Fats co-treated with Streptozocin] results in decreased expression of SLC2A4 protein (PMID 19080170, 29614383, 36169646)
- [Dietary Fats co-treated with Sucrose] results in decreased expression of SLC2A4 protein (PMID 30461321)
- Fatty Acids, Omega-3 inhibits the reaction [[Dietary Fats co-treated with Fructose] results in decreased expression of SLC2A4 protein] (PMID 30256492)
- Ficusin inhibits the reaction [[Streptozocin co-treated with Dietary Fats] results in decreased expression of SLC2A4 mRNA] (PMID 27350165)
- gamma-sitosterol inhibits the reaction [[Dietary Fats co-treated with Sucrose] results in decreased expression of SLC2A4 protein] (PMID 30461321)
- Metformin inhibits the reaction [[Dietary Fats co-treated with Fructose] results in decreased expression of SLC2A4 protein] (PMID 30256492)
- Metformin inhibits the reaction [[Dietary Fats co-treated with Streptozocin] results in decreased expression of SLC2A4 protein] (PMID 19080170)
- nerolidol inhibits the reaction [[Dietary Fats co-treated with Streptozocin] results in decreased expression of SLC2A4 protein] (PMID 36169646)
- Pioglitazone inhibits the reaction [[Streptozocin co-treated with Dietary Fats] results in decreased expression of SLC2A4 mRNA] (PMID 27350165)
- Plant Extracts inhibits the reaction [[Dietary Fats co-treated with Streptozocin] results in decreased expression of SLC2A4 mRNA] (PMID 29614383)
- Plant Extracts inhibits the reaction [[Dietary Fats co-treated with Streptozocin] results in decreased expression of SLC2A4 protein] (PMID 29614383)
- [Streptozocin co-treated with Dietary Fats] results in decreased expression of SLC2A4 mRNA (PMID 27350165)
- [Streptozocin co-treated with Dietary Fats] results in decreased expression of SLC2A4 protein (PMID 34470562)
- nuciferine inhibits the reaction [Dietary Fats results in increased expression of SLC51A mRNA] (PMID 36106619)
- nuciferine inhibits the reaction [Dietary Fats results in increased expression of SLC51B mRNA] (PMID 36106619)
- Dietary Fats inhibits the reaction [1,2-Dimethylhydrazine results in increased expression of SLC6A4 mRNA] (PMID 22750881)
- Clofibrate inhibits the reaction [Dietary Fats results in increased expression of SLC9A3 protein] (PMID 16339392)
- [Dietary Fats co-treated with Cholesterol, Dietary co-treated with cyanoginosin LR] results in decreased expression of SLCO1B2 protein (PMID 34740672)
- Dichlorodiphenyl Dichloroethylene inhibits the reaction [Dietary Fats results in increased expression of SNAP25 mRNA] (PMID 28572628)
- [Dietary Fats co-treated with Cholesterol, Dietary co-treated with cyanoginosin LR] results in increased expression of SNCG mRNA (PMID 34740672)
- [Dietary Fats co-treated with Resveratrol] affects the expression of SOCS3 mRNA (PMID 26055348)
- Resveratrol inhibits the reaction [Dietary Fats results in increased expression of SOCS3 protein] (PMID 26055348)
- Antioxidants inhibits the reaction [Dietary Fats results in decreased expression of SOD1 mRNA] (PMID 11934670)
- Boron inhibits the reaction [Dietary Fats results in decreased activity of SOD1 protein] (PMID 36419211)
- [Dietary Fats co-treated with Cholesterol, Dietary] results in decreased expression of SOD1 mRNA (PMID 28734741)
- [Dietary Fats co-treated with Finasteride] results in increased expression of SOD1 mRNA (PMID 39265715)
- [Dietary Fats co-treated with Sucrose] results in decreased activity of SOD1 protein (PMID 30461321)
- Dimethyl Fumarate inhibits the reaction [[Streptozocin co-treated with Dietary Fats] results in decreased expression of SOD1 protein] (PMID 36999408)
- Donepezil inhibits the reaction [[Dietary Fats co-treated with Cholesterol, Dietary] results in decreased expression of SOD1 mRNA] (PMID 28734741)
- gamma-sitosterol inhibits the reaction [[Dietary Fats co-treated with Sucrose] results in decreased activity of SOD1 protein] (PMID 30461321)
- [Glyburide co-treated with Dimethyl Fumarate] inhibits the reaction [[Streptozocin co-treated with Dietary Fats] results in decreased expression of SOD1 protein] (PMID 36999408)
- Glyburide inhibits the reaction [[Streptozocin co-treated with Dietary Fats] results in decreased expression of SOD1 protein] (PMID 36999408)
- Metformin inhibits the reaction [[Streptozocin co-treated with Dietary Fats] results in decreased expression of SOD1 protein] (PMID 35085591, 36999408)
- Phenobarbital inhibits the reaction [Dietary Fats results in increased expression of SOD1 mRNA] (PMID 36657701)
- Polyphenols inhibits the reaction [Dietary Fats results in decreased expression of SOD1 protein] (PMID 22715380)
- [Streptozocin co-treated with Dietary Fats] results in decreased expression of SOD1 protein (PMID 35085591, 36999408)
- thymoquinone inhibits the reaction [[Dietary Fats co-treated with Cholesterol, Dietary] results in decreased expression of SOD1 mRNA] (PMID 28734741)
- Triolein inhibits the reaction [[Dietary Fats co-treated with Cholesterol, Dietary] results in decreased expression of SOD1 mRNA] (PMID 28734741)
- Antioxidants inhibits the reaction [Dietary Fats results in decreased expression of SOD2 mRNA] (PMID 11934670)
- [Dietary Fats co-treated with Cholesterol, Dietary] results in decreased expression of SOD2 mRNA (PMID 28734741)
- [Dietary Fats co-treated with Ozone] results in increased expression of SOD2 mRNA (PMID 34299170)
- [Dietary Fats co-treated with Streptozocin] results in decreased expression of SOD2 mRNA (PMID 35786680)
- Dietary Fats inhibits the reaction [Dichlorodiphenyl Dichloroethylene results in increased expression of SOD2 protein] (PMID 31022254)
- Dietary Fats promotes the reaction [Dichlorodiphenyl Dichloroethylene results in increased expression of SOD2 protein] (PMID 31022254)
- thymoquinone inhibits the reaction [[Dietary Fats co-treated with Cholesterol, Dietary] results in decreased expression of SOD2 mRNA] (PMID 28734741)
- Triolein inhibits the reaction [[Dietary Fats co-treated with Cholesterol, Dietary] results in decreased expression of SOD2 mRNA] (PMID 28734741)
- [Dietary Fats co-treated with Cholesterol, Dietary] results in decreased expression of SOD3 mRNA (PMID 28734741)
- Donepezil inhibits the reaction [[Dietary Fats co-treated with Cholesterol, Dietary] results in decreased expression of SOD3 mRNA] (PMID 28734741)
- Probucol inhibits the reaction [[Dietary Fats co-treated with Cholesterol, Dietary] results in decreased expression of SOD3 mRNA] (PMID 28734741)
- Simvastatin inhibits the reaction [[Dietary Fats co-treated with Cholesterol, Dietary] results in decreased expression of SOD3 mRNA] (PMID 28734741)
- thymoquinone inhibits the reaction [[Dietary Fats co-treated with Cholesterol, Dietary] results in decreased expression of SOD3 mRNA] (PMID 28734741)
- [[Air Pollutants results in increased abundance of Ozone] which co-treated with Dietary Fats] results in decreased expression of SQLE mRNA (PMID 36412511)
- [dapagliflozin co-treated with Atorvastatin] inhibits the reaction [[Dietary Fats co-treated with Fructose] results in increased expression of SQSTM1 protein] (PMID 34939712)
- [Dietary Fats co-treated with Fructose] results in increased expression of SQSTM1 protein (PMID 34939712)
- [Dietary Fats co-treated with Streptozocin co-treated with Carbamazepine] results in decreased expression of SQSTM1 protein (PMID 35786680)
- [Dietary Fats co-treated with Streptozocin] results in increased expression of SQSTM1 protein (PMID 35786680)
- [Diethylnitrosamine co-treated with Dietary Fats] results in increased expression of SQSTM1 protein (PMID 36657701)
- cobaltiprotoporphyrin inhibits the reaction [Dietary Fats results in increased expression of SRC protein modified form] (PMID 22193921)
- stannous mesoporphyrin inhibits the reaction [cobaltiprotoporphyrin inhibits the reaction [Dietary Fats results in increased expression of SRC protein modified form]] (PMID 22193921)
- [Atorvastatin co-treated with dapagliflozin] inhibits the reaction [[Fructose co-treated with Dietary Fats] results in increased expression of SREBF1 protein] (PMID 32259528)
- Atorvastatin inhibits the reaction [Dietary Fats results in increased expression of SREBF1 protein] (PMID 39577827)
- Bezafibrate inhibits the reaction [Dietary Fats results in increased expression of SREBF1 mRNA] (PMID 26190035)
- Biological Products inhibits the reaction [[Dietary Fats co-treated with Sucrose] results in increased expression of SREBF1 mRNA] (PMID 31175915)
- Biological Products inhibits the reaction [[Dietary Fats co-treated with Sucrose] results in increased expression of SREBF1 protein] (PMID 31175915)
- bisphenol A promotes the reaction [Dietary Fats results in increased expression of SREBF1 mRNA] (PMID 25112833)
- bisphenol A promotes the reaction [Dietary Fats results in increased expression of SREBF1 protein] (PMID 25112833)
- Catechin inhibits the reaction [Dietary Fats results in increased expression of SREBF1 mRNA] (PMID 23365609)
- Chitosan inhibits the reaction [Dietary Fats results in increased expression of SREBF1 mRNA] (PMID 28987369)
- dapagliflozin inhibits the reaction [[Fructose co-treated with Dietary Fats] results in increased expression of SREBF1 protein] (PMID 32259528)
- Dibutyl Phthalate promotes the reaction [Dietary Fats results in increased expression of SREBF1 protein] (PMID 33508418)
- [[Dietary Fats co-treated with Carbamazepine] affects the susceptibility to Streptozocin] which results in decreased expression of SREBF1 mRNA (PMID 35786680)
- [Dietary Fats co-treated with Ethanol] results in increased expression of SREBF1 mRNA (PMID 24275070)
- [Dietary Fats co-treated with Streptozocin co-treated with Carbamazepine] results in decreased expression of SREBF1 mRNA (PMID 35786680)
- [Dietary Fats co-treated with Streptozocin] results in increased expression of SREBF1 mRNA (PMID 31100278)
- [Dietary Fats co-treated with Streptozocin] results in increased expression of SREBF1 protein (PMID 31100278)
- [Dietary Fats co-treated with Sucrose] results in increased expression of SREBF1 mRNA (PMID 31175915)
- [Dietary Fats co-treated with Sucrose] results in increased expression of SREBF1 protein (PMID 31175915, 39746502)
- Dietary Fats promotes the reaction [bisphenol A results in increased expression of SREBF1 mRNA] (PMID 25112833)
- Dietary Fats promotes the reaction [bisphenol A results in increased expression of SREBF1 protein] (PMID 25112833)
- Dietary Fats promotes the reaction [Chlorpyrifos results in increased expression of SREBF1 mRNA] (PMID 33994353)
- Diethylhexyl Phthalate promotes the reaction [Dietary Fats results in increased expression of SREBF1 mRNA] (PMID 33166671)
- epigallocatechin gallate analog inhibits the reaction [Dietary Fats results in increased expression of SREBF1 protein] (PMID 39577827)
- [Fish Oils co-treated with Chitosan] inhibits the reaction [Dietary Fats results in increased expression of SREBF1 mRNA] (PMID 28987369)
- Fish Oils inhibits the reaction [Dietary Fats results in increased expression of SREBF1 mRNA] (PMID 28987369)
- [Fructose co-treated with Dietary Fats] results in increased expression of SREBF1 protein (PMID 32259528)
- Fungal Polysaccharides inhibits the reaction [[Dietary Fats co-treated with Streptozocin] results in increased expression of SREBF1 mRNA] (PMID 31100278)
- Fungal Polysaccharides inhibits the reaction [[Dietary Fats co-treated with Streptozocin] results in increased expression of SREBF1 protein] (PMID 31100278)
- [[gluconic acid results in increased abundance of Magnesium] co-treated with [Sodium Selenite results in increased abundance of Selenium]] inhibits the reaction [Dietary Fats results in increased expression of SREBF1 mRNA] (PMID 30031400)
- [Margarine co-treated with Dietary Fats] results in increased expression of SREBF1 mRNA (PMID 24450870)
- Metformin inhibits the reaction [[Dietary Fats co-treated with Streptozocin] results in increased expression of SREBF1 mRNA] (PMID 31100278)
- Metformin inhibits the reaction [[Dietary Fats co-treated with Streptozocin] results in increased expression of SREBF1 protein] (PMID 31100278)
- Metformin inhibits the reaction [[Dietary Fats co-treated with Sucrose] results in increased expression of SREBF1 protein] (PMID 39746502)
- nuciferine inhibits the reaction [Dietary Fats results in increased expression of SREBF1 mRNA] (PMID 33262480)
- oligochitosan analog inhibits the reaction [Dietary Fats results in increased expression of SREBF1 protein] (PMID 39577827)
- [Olive Oil co-treated with Dietary Fats] results in increased expression of SREBF1 mRNA (PMID 24450870)
- oxymatrine inhibits the reaction [[Dietary Fats co-treated with Sucrose] results in increased expression of SREBF1 protein] (PMID 39746502)
- Plant Extracts inhibits the reaction [Dietary Fats results in increased expression of SREBF1 mRNA] (PMID 23365609, 30643537)
- Plant Extracts inhibits the reaction [Dietary Fats results in increased expression of SREBF1 protein] (PMID 23026700)
- quercetin 3-O-glucuronide inhibits the reaction [Dietary Fats results in increased expression of SREBF1 mRNA] (PMID 26190035)
- Saponins inhibits the reaction [Dietary Fats results in increased expression of SREBF1 protein] (PMID 23319015)
- Thioctic Acid inhibits the reaction [Dietary Fats results in increased expression of SREBF1 mRNA] (PMID 22464149)
- [[Dietary Fats co-treated with Carbamazepine] affects the susceptibility to Streptozocin] which results in decreased expression of SREBF2 mRNA (PMID 35786680)
- [Dietary Fats co-treated with Streptozocin co-treated with Carbamazepine] results in decreased expression of SREBF2 mRNA (PMID 35786680)
- [[Streptozocin co-treated with Carbamazepine] affects the susceptibility to Dietary Fats] which results in decreased expression of SREBF2 mRNA (PMID 35786680)
- [Dietary Fats co-treated with Cholesterol, Dietary co-treated with cyanoginosin LR] results in increased expression of SRPX2 mRNA (PMID 34740672)
- Dichlorodiphenyl Dichloroethylene inhibits the reaction [Dietary Fats results in increased expression of SST mRNA] (PMID 28572628)
- Dietary Fats promotes the reaction [2,2',4,4'-tetrabromodiphenyl ether results in decreased expression of STAR protein] (PMID 28300557)
- [Diethylhexyl Phthalate co-treated with Dietary Fats] affects the expression of STAT1 mRNA (PMID 31262386)
- [Diethylhexyl Phthalate co-treated with Dietary Fats] results in increased phosphorylation of STAT1 protein (PMID 31262386)
- 6-chloro-2,3,4,9-tetrahydro-1H-carbazole-1-carboxamide inhibits the reaction [Dietary Fats results in increased expression of STAT3 protein] (PMID 31981641)
- Dietary Fats results in increased expression of and results in increased phosphorylation of STAT3 protein (PMID 31981641)
- [Dietary Fats co-treated with Diethylhexyl Phthalate] results in increased expression of STAT5A protein (PMID 31732953)
- [Diethylhexyl Phthalate co-treated with Dietary Fats] results in increased expression of STAT5A mRNA (PMID 31732953)
- [Dietary Fats co-treated with Diethylhexyl Phthalate] affects the expression of STAT5B protein (PMID 31732953)
- [Dietary Fats co-treated with Diethylhexyl Phthalate] results in increased phosphorylation of STAT5B protein (PMID 31732953)
- Capsaicin inhibits the reaction [Dietary Fats results in increased expression of STEAP3 protein] (PMID 20359164)
- [Dietary Fats co-treated with Fructose] results in increased expression of STEAP4 mRNA (PMID 19632207)
- [Dietary Fats co-treated with Sucrose] results in decreased phosphorylation of STK11 protein (PMID 39746502)
- Metformin inhibits the reaction [[Dietary Fats co-treated with Sucrose] results in decreased phosphorylation of STK11 protein] (PMID 39746502)
- oxymatrine inhibits the reaction [[Dietary Fats co-treated with Sucrose] results in decreased phosphorylation of STK11 protein] (PMID 39746502)
- [bisphenol A co-treated with Dietary Fats] results in decreased expression of SULT1E1 protein (PMID 24472609)
- Dietary Fats promotes the reaction [Lead results in decreased expression of SYN1 protein] (PMID 37244597)
- [Lead co-treated with Dietary Fats] results in decreased expression of SYN1 protein (PMID 37244597)
- Lead promotes the reaction [Dietary Fats results in decreased expression of SYN1 protein] (PMID 37244597)
- Dietary Fats affects the expression of and affects the activity of TEAD1 protein (PMID 24147051)
- [2-amino-1-methyl-6-phenylimidazo(4,5-b)pyridine co-treated with Dietary Fats] affects the expression of TF mRNA (PMID 9879772)
- Resveratrol inhibits the reaction [Dietary Fats results in decreased expression of TFAM mRNA] (PMID 21632075)
- 1,3,7,9-tetramethyluric acid inhibits the reaction [[Dietary Fats co-treated with Ethanol co-treated with Carbon Tetrachloride] results in increased expression of TGFB1 protein] (PMID 35872049)
- 4-(2-methylthiophenyl)-N-(1,2,3,4-tetrahydronaphthalen-1-yl)-1-piperazinehexanamide inhibits the reaction [Dietary Fats promotes the reaction [Isoproterenol results in increased expression of TGFB1 mRNA]] (PMID 32329363)
- 4-(2-methylthiophenyl)-N-(1,2,3,4-tetrahydronaphthalen-1-yl)-1-piperazinehexanamide inhibits the reaction [Isoproterenol promotes the reaction [Dietary Fats results in increased expression of TGFB1 mRNA]] (PMID 32329363)
- 6-chloro-2,3,4,9-tetrahydro-1H-carbazole-1-carboxamide inhibits the reaction [Dietary Fats results in increased expression of and results in increased secretion of TGFB1 protein] (PMID 31981641)
- 7,3'-dihydroxy-4'-methoxyisoflavone inhibits the reaction [[Dietary Fats co-treated with Streptozocin] results in increased expression of TGFB1 protein] (PMID 31726037)
- Atorvastatin inhibits the reaction [Dietary Fats promotes the reaction [Isoproterenol results in increased expression of TGFB1 mRNA]] (PMID 32329363)
- Atorvastatin inhibits the reaction [Isoproterenol promotes the reaction [Dietary Fats results in increased expression of TGFB1 mRNA]] (PMID 32329363)
- [bisphenol A co-treated with Dietary Fats] results in increased expression of TGFB1 mRNA (PMID 25112833)
- [bisphenol A co-treated with Dietary Fats] results in increased expression of TGFB1 protein (PMID 25112833)
- crocin inhibits the reaction [[Streptozocin co-treated with Dietary Fats] results in increased expression of TGFB1 protein] (PMID 33021114)
- crocin promotes the reaction [Quercetin inhibits the reaction [[Streptozocin co-treated with Dietary Fats] results in increased expression of TGFB1 protein]] (PMID 33021114)
- [Dietary Fats co-treated with Dimethylnitrosamine] results in increased expression of TGFB1 mRNA (PMID 32833043)
- [Dietary Fats co-treated with Ethanol co-treated with Carbon Tetrachloride] results in increased expression of TGFB1 protein (PMID 35872049)
- [Dietary Fats co-treated with Streptozocin] results in increased expression of TGFB1 protein (PMID 31726037)
- [Dietary Fats co-treated with Sucrose] results in increased expression of TGFB1 mRNA (PMID 39986364)
- [Dietary Fats co-treated with Sucrose] results in increased expression of TGFB1 protein (PMID 39986364)
- Dietary Fats promotes the reaction [Isoproterenol results in increased expression of TGFB1 mRNA] (PMID 32329363)
- Dietary Fats promotes the reaction [Permethrin results in increased expression of TGFB1 protein] (PMID 34224971)
- Dietary Fats results in increased expression of and results in increased secretion of TGFB1 protein (PMID 31981641)
- [Diethylhexyl Phthalate co-treated with Dietary Fats] results in increased expression of TGFB1 mRNA (PMID 33166671)
- Ellagic Acid inhibits the reaction [[Streptozocin co-treated with Dietary Fats] results in increased expression of TGFB1 protein] (PMID 24877639)
- Gallic Acid inhibits the reaction [[Streptozocin co-treated with Dietary Fats] results in increased expression of TGFB1 protein] (PMID 26341651)
- gamma-sitosterol inhibits the reaction [[Dietary Fats co-treated with Sucrose] results in increased expression of TGFB1 mRNA] (PMID 39986364)
- gamma-sitosterol inhibits the reaction [[Dietary Fats co-treated with Sucrose] results in increased expression of TGFB1 protein] (PMID 39986364)
- hesperetin inhibits the reaction [[Streptozocin co-treated with Dietary Fats] results in increased expression of TGFB1 protein] (PMID 34922902)
- Isoproterenol promotes the reaction [Dietary Fats results in increased expression of TGFB1 mRNA] (PMID 32329363)
- Metformin inhibits the reaction [[Dietary Fats co-treated with Sucrose] results in increased expression of TGFB1 mRNA] (PMID 39986364)
- Metformin inhibits the reaction [[Dietary Fats co-treated with Sucrose] results in increased expression of TGFB1 protein] (PMID 39986364)
- Metformin inhibits the reaction [[Streptozocin co-treated with Dietary Fats] results in increased expression of TGFB1 protein] (PMID 33021114)
- Permethrin promotes the reaction [Dietary Fats results in increased expression of TGFB1 protein] (PMID 34224971)
- Plant Extracts inhibits the reaction [[Streptozocin co-treated with Dietary Fats] results in increased expression of TGFB1 protein] (PMID 34922902)
- Quercetin inhibits the reaction [[Streptozocin co-treated with Dietary Fats] results in increased expression of TGFB1 protein] (PMID 33021114, 34922902)
- Quercetin promotes the reaction [crocin inhibits the reaction [[Streptozocin co-treated with Dietary Fats] results in increased expression of TGFB1 protein]] (PMID 33021114)
- Rosiglitazone inhibits the reaction [Dietary Fats results in increased expression of TGFB1 mRNA] (PMID 17903364)
- SB 269970 inhibits the reaction [4-(2-methylthiophenyl)-N-(1,2,3,4-tetrahydronaphthalen-1-yl)-1-piperazinehexanamide inhibits the reaction [Dietary Fats promotes the reaction [Isoproterenol results in increased expression of TGFB1 mRNA]]] (PMID 32329363)
- SB 269970 inhibits the reaction [4-(2-methylthiophenyl)-N-(1,2,3,4-tetrahydronaphthalen-1-yl)-1-piperazinehexanamide inhibits the reaction [Isoproterenol promotes the reaction [Dietary Fats results in increased expression of TGFB1 mRNA]]] (PMID 32329363)
- SB 269970 inhibits the reaction [Dietary Fats promotes the reaction [Isoproterenol results in increased expression of TGFB1 mRNA]] (PMID 32329363)
- SB 269970 inhibits the reaction [Isoproterenol promotes the reaction [Dietary Fats results in increased expression of TGFB1 mRNA]] (PMID 32329363)
- [Streptozocin co-treated with Dietary Fats] results in increased expression of TGFB1 protein (PMID 24877639, 26341651, 33021114)
- [Dietary Fats co-treated with Cholesterol, Dietary co-treated with cyanoginosin LR] results in increased expression of TGFB3 mRNA (PMID 34740672)
- Metformin inhibits the reaction [[Streptozocin co-treated with Dietary Fats] results in increased expression of TH protein] (PMID 35085591)
- [Streptozocin co-treated with Dietary Fats] results in increased expression of TH protein (PMID 35085591)
- Glucose inhibits the reaction [Dietary Fats results in increased expression of THBS1 protein] (PMID 21394550)
- [2-amino-1-methyl-6-phenylimidazo(4,5-b)pyridine co-treated with Dietary Fats] results in decreased expression of TIMP1 mRNA (PMID 12097258)
- [Dietary Fats co-treated with Dimethylnitrosamine] results in increased expression of TIMP1 mRNA (PMID 32833043)
- [[Dietary Fats co-treated with Cholecalciferol] affects the susceptibility to Particulate Matter] which affects the expression of TIMP2 mRNA (PMID 39671242)
- [[Dietary Fats co-treated with Cholecalciferol] affects the susceptibility to Particulate Matter] which affects the expression of TIMP2 protein (PMID 39671242)
- [Dietary Fats co-treated with Dimethylnitrosamine] results in increased expression of TIMP2 mRNA (PMID 32833043)
- [Chlorpyrifos co-treated with Dietary Fats] results in decreased expression of TJP1 mRNA (PMID 34075131)
